Metabolic map of the L‐methionine synthesis pathway of E
Systemic intracellular analysis for balancing complex biosynthesis in a transcriptionally deregulated Escherichia coli
l‐Methionine producer. Claudia Harting, et al. Microb Biotechnol. 2024 Mar;17(3). PMC10963904, F4

Metabolic map of the L‐methionine synthesis pathway of E. coli DM2853, DM2853 metB, DM2853 grxA and DM2853 pspE with the extracellular metabolite concentration during cultivation measured by LC‐MS/MS. The last two data points in every curve represent the stationary phase. Black arrows depict wild type enzymatic reaction. Thick colored arrows depict overexpressed enzymatic reactions of the engineered E. coli strains. Dotted arrow indicates more than one enzymatic reaction. Red cross indicates knockout. Values represent arithmetic mean with standard error of biological triplicates. 2‐OXO, 2‑oxoglutarate; 3‑PG, 3‑phosphoglycerate; ACET, acetate; APS, adenosine phosphosulfate; Asp, l‐aspartate; CIT, citrate; Cys, l‑cysteine; Cysta, l‐cystathionine; FUM, fumarate; Glu, l‑glutamate; Gly, l‐glycine; GSH, reduced glutathione; GSSG, oxidized glutathione; HCN, hydrogen cyanide; HCys, l‐homocysteine; HLan, l‑homolanthionine; HSCN, thiocyanate; HSer, l‐homoserine; ICIT, isocitrate; Ile, l‐isoleucine; Leu, l‐leucine; Lys, l‑lysine; MAL, malate; Met, l‐methionine; MTA, methylthioadenosine; MTHF, 5‐methyltetrahydrofolate; NAcMet, N‐acetyl‐l‐methionine; OAA, oxaloacetate; OAcSer, O‐acetyl‐l‐serine; OSHS, O‑succinyl‐l‐homoserine; PAPS, phosphoadenosine phosphosulfate; PEP, phosphoenolpyruvate; PYR, pyruvate; SAH, S‐adenosyl‐l‐homocysteine; SAM, S‐adenosyl‐l‐methionine; Ser, l‐serine; SSC, S‐sulfo‐l‐cysteine; SUCC, succinate; SUCC‐CoA, succinyl‐coenzyme A; THF, Tetrahydrofolate; Thr, l‐threonine; Val, l‐valine; pykAF encoding pyruvate kinase I+II, pyc encoding pyruvate carboxylase, metA encoding homoserine O‐succinyltransferase, metB encoding O‐succinylhomoserine lyase, metC encoding cystathionine β‐lyase, metH encoding cobalamin‐dependent methionine synthase, metK encoding methionine adenosyltransferase, aspC encoding aspartate aminotransferase, thrA encoding aspartate kinase I, asd encoding aspartate‐semialdehyde dehydrogenase, serA encoding phosphoglycerate dehydrogenase, serC encoding phosphoserine aminotransferase, serB encoding phosphoserine phosphatase, cysE encoding serine acetyltransferase, cysK encoding cysteine synthase A, cysM encoding cysteine synthase B, cysDN encoding sulfate adenylyltransferase, cysC encoding adenylyl‐sulfate kinase, cysH encoding phosphoadenosine phosphosulfate reductase, cysIJ encoding sulfite reductase, pspE encoding thiosulfate sulfurtransferase, grxA encoding reduced glutaredoxin 1, glyA encoding serine hydroxymethyltransferase, gcvT encoding aminomethyltransferase, gcvH encoding glycine cleavage system H protein, gcvP encoding glycine decarboxylase, metF encoding 5,10‐methylenetetrahydrofolate reductase

Candidate Homo sapiens genes, from OCR of the figure and alias matching: MAL, CIT, THRA
